Pathway figure: JAK-STAT Pathway Regulation of Intestinal Permeability: Pathogenic Roles and Therapeutic Opportunities in Inflammatory Bowel Disease
Paper: JAK-STAT Pathway Regulation of Intestinal Permeability: Pathogenic Roles and Therapeutic Opportunities in Inflammatory Bowel Disease. Hillmin Lei, et al. Pharmaceuticals (Basel). 2021 Sep;14(9):840. PMC8466350, F2

Caption: JAK-STAT regulation of intestinal permeability: Pore Pathway. During intestinal inflammation, proinflammatory cytokines are released and bind to their respective receptors on intestinal epithelial cells. The associated cellular tyrosine kinases, JAKs, are then brought together and activated. These interactions subsequently lead to phosphorylation of the cytokine receptor which act as hubs for STATs. The JAKs would then phosphorylate the STATS and the phosphorylated STATs would dimerize, enter the nucleus, and serve as transcription factors for genes that express tight junction proteins which influence intestinal permeability. In the pore pathway, claudin-2 expression is upregulated in response to IL-22, IFN-γ, and IL-6. Expression of barrier-sealing claudins is reduced; however, the mechanisms that underlie these alterations require further investigation. The JAK inhibitors tofacitinib, AZD1480, and JAK inhibitor I, reduce expression of claudin-2 and consequent paracellular permeability via the pore pathway. Downregulation of claudin-2 expression has also been reported with STAT1 and STAT3 siRNA intervention. Levels of barrier-sealing claudins are suggested to return to normal levels during remission of inflammation. These illustrations were made using BioRender. (CLDN2: Claudin-2 Gene, JAK: Janus Kinase, STAT: Signal Transducer and Activator of Transcription).
